Subunit: J3QSS1
Organism: Homo sapiens

Complexes listed under this subunit:
J3QSS1 x2 [PDB; PDB:8vpn, PDB:8vpp, PDB:9bwt]